# Lymphoma, Follicular, Grade 1
Organism: Homo sapiens
Source: DisGeNet, disease

Members (16):
- ATP6AP1, ATP6V1B2, BCL10, BCL2, CREBBP, EBF1, EZH2, IFNA2, KDSR, KMT2D, MTHFR, MTR, MYD88, RRAGC, TNFAIP3, TYMS